etf1b (ZFIN:ZDB-GENE-021029-1)
Organism: Danio rerio
Type: Gene Ontology causal activity model

Annotated activities:
- etf1b acts causally upstream of or within brain development [mutant phenotype: PMID 25533962]